Candidate Homo sapiens genes, from OCR of the figure and alias matching: HOTAIR, AFAP1, RAC2, RAB11A, RHOA, RAB10, PFN1, RHOC, AFAP1-AS1, RAB11B, LASP1, E2F3, XIST, EZH2, H19, MIR630, MALAT1, ZEB1, NEAT1, CDH1

Caption: A. Hotair promoted angiogenesis through directly activating the transcription of angiogenic factor VEGFA as well as through GRP78-mediated upregulation of VEGFA and Ang2 expression. B. AFAP1-AS1 inhibits AFAP1 protein expression and affected the expression of several small GTPase family members and molecules in the actin cytokeratin signaling pathway. promoted cancer cell metastasis via regulation of actin filament integrity. C. XIST functioned as an oncogene in NPC through up-regulating E2F3 in part through ‘spongeing’ miR-34a-5p. D. H19 Inhibits E-cadherin expression and promoted invasion via the mir-630/EZH2 pathway. E. MALAT1 regulates CSC activity and radioresistance by modulating mir-1/slug axis. F. NEAT1 regulates EMT phenotype and radioresistance by modulatin themir-204/ZEB1 axis.
Paper: The role of long non-coding RNAs in nasopharyngeal carcinoma: As systemic review. Rongzhang He, et al. Oncotarget. 2017 Feb 28;8(9):16075-16083. PMC5362546, Figure 2
Pathway figure: Long non-coding RNAs in nasopharyngeal carcinoma: As systemic review
